Caption: Integrated metabolic and vascular effects of insulin resistance and hyperinsulinaemia. Insulin resistance (IR) requires increased insulin production to achieve a given effect. IR and hyperinsulinaemia lead to dysglycaemia and activation of inflammatory pathways, which promote protein kinase C (PKC), Rho kinase, mitochondrial dysfunction, and oxidative stress. Simultaneously, IR also impairs endothelium-derived hyperpolarisation (EDH). Together, these alterations shift insulin vascular effects toward vasoconstriction. Specifically, hyperinsulinaemia overstimulates mitogen-activated protein kinase (MAPK) signalling, which promotes endothelin-1 (ET-1) secretion and mitogenic effects on the endothelium. Moreover, oxidative stress and the activation of several serine/threonine kinases impair the ability of insulin receptor substrate 1 (IRS-1) to bind and activate phosphoinositide 3-kinase (PI3K), resulting in a selective impairment of PI3K/Akt pathway, further weakening insulin vasodilation effects. AGEs: advanced glycation end products; EDH: endothelium-derived hyperpolarisation; ET-1: endothelin-1; IL: interleukin; MAPK: mitogen-activated protein kinase; NO: nitric oxide; PKC: protein kinase C; PI3K: phosphoinositide 3-kinase; TNFα: tumor necrosis factor α: VSMCs: vascular smooth muscle cells
Paper: Insulin resistance and coronary microvascular dysfunction: a complex interplay. Martina Magistri, et al. Cardiovasc Diabetol. 2026;25(NA). PMC12903402, F1
Pathway figure: Integrated metabolic and vascular effects of insulin resistance and hyperinsulinaemia
